ETFB (electron-transfer-flavoprotein, beta polypeptide)
Signalling relations curated in SPIKE. Organism: Homo sapiens.

- Interacts with: IKBKE (Y2H) [PMID 17145710, 17353931]; ETFA [PMID 8962055]